Pathway figure: Generalized view on functioning of the malate/oxaloacetate shuttle in the mesophyll
Paper: Metabolic model of central carbon and energy metabolisms of growing Arabidopsis thaliana in relation to sucrose translocation. Maksim Zakhartsev, et al. BMC Plant Biol. 2016;16:262. PMC5192601, F5

Caption: Generalized view on functioning of the malate/oxaloacetate shuttle in the mesophyll. The depicted metabolic scenario was elaborated based on the Flux Balance Analysis. PS – photosynthesis system; PPP – pentose-phosphate pathway; CBC – Calvin-Benson cycle; NADPH-MDH –NADPH-dependent malate dehydrogenase, which is marked as light sensitive; OAA – oxaloacetate; OxPhos – oxidative phosphorylation; ATP/ADP translocator is bidirectional in plastid and unidirectional in mitochondrion
